Caption: . Plausible Mechanism for the Cyclocarbonylative Sonogashira Coupling Reaction Catalyzed by Bridged-Bis(NHC)PdBr2 Complexes; Production of Chromone [Pathway B or (C,D)], and Aurone (Pathway C–E).
Paper: Regioselective Synthesis of Chromones via Cyclocarbonylative Sonogashira Coupling Catalyzed by Highly Active Bridged-Bis(N-Heterocyclic Carbene)Palladium(II) Complexes. Waseem Mansour, et al. ACS Omega. 2020 Dec 22;5(50):32515-32529. PMC7758971, S4
Pathway figure: Regioselective Synthesis of Chromones via Cyclocarbonylative Sonogashira Coupling Catalyzed by Highly Active Bridged-Bis(N-Heterocyclic Carbene)Palladium(II) Complexes
